Reaction: CMP + 2 H(+) + Cardiolipin = CDP-diacylglycerol + Phosphatidylglycerol
Mass and charge balanced.
Compounds:
- CMP (MNXM1103302; chebi:60377), C9H12N3O8P, charge -2, SMILES NC1=NC(=O)N([C@@H]2O[C@H](COP(=O)([O-])[O-])[C@@H](O)[C@H]2O)C=C1
- H(+) (MNXM1; mnx:PROTON), H, charge 1, SMILES [H+]
- Cardiolipin (MNXM731145; keggC:C05980), C13H18O17P2*4, charge 0, SMILES [*]C(=O)OC[C@H](COP(=O)(O)OCC(O)COP(=O)(O)OC[C@@H](COC([*])=O)OC([*])=O)OC([*])=O
- CDP-diacylglycerol (MNXM1104246; keggC:C00269), C14H19N3O15P2*2, charge 0, SMILES [*]C(=O)OC[C@H](COP(=O)(O)OP(=O)(O)OC[C@H]1O[C@@H](N2C=CC(N)=NC2=O)[C@H](O)[C@@H]1O)OC([*])=O
- Phosphatidylglycerol (MNXM1107660; keggC:C00344), C8H13O10P*2, charge 0, SMILES [*]C(=O)OC[C@H](COP(=O)(O)OC[C@@H](O)CO)OC([*])=O

The same reaction in each source database:
- KEGG: Phosphatidylglycerol + CDP-diacylglycerol <=> Cardiolipin + CMP

Names: CDP-diacylglycerol:phosphatidylglycerol 3-phosphatidyltransferase; cardiolipin synthase (CMP-forming)
EC numbers: 2.7.8.41 (cardiolipin synthase (CMP-forming))
Source identifiers: KEGG R02030
MetaNetX MNXR151664
